Relations of Homo sapiens GNGT2 in Comparative Toxicogenomics Database, through Pathway Commons
Gene-to-gene relations here were derived automatically, often by joining two papers through a shared chemical. They need not mean that one gene acts on the other.

GNGT2 is affected by Arsenic [PMID 36861143]; CGP 52608 [PMID 28238834]; aflatoxin B1 [PMID 30157460]; benzo[a]pyrene [PMID 27901495]; diuron [PMID 35967413]; formaldehyde [PMID 28937961]; silicon dioxide [PMID 25895662].
GNGT2 is in a complex with RORA.